Regulon: SAM regulon
Species: Desulfovibrio salexigens DSM 2638
Database: RegPrecise 3
Biological process: Methionine biosynthesis
Effector: S-adenosylmethionine
Regulator family: RF00162
Regulog: SAM - Desulfovibrionales
Regulator type: RNA regulatory element
Size: 1 genes in 1 operons
Method: comparative genomics reconstruction; positions are relative to the first gene's start codon

Regulated operons:
Operon Desal_0862
  Element: TTACTCATGTAGAGG... at -317 (score 53.6)
  Desal_0862: Hypothetical protein
